L-isoleucine biosynthesis in Escherichia coli O6:H1 (strain CFT073 / ATCC 700928 / UPEC)

Class: Amino-acid biosynthesis

Sub-pathway: 2-oxobutanoate from L-threonine
Member: 2-iminobutanoate/2-iminopropanoate deaminase, gene yjgF (c5342), UniProt P0AF94, EC 3.5.99.10
  2-iminobutanoate + H2O = 2-oxobutanoate + NH4(+) [RHEA:39975]
  2-iminopropanoate + H2O = pyruvate + NH4(+) [RHEA:40671]
  Location: Cytoplasm
  Function: Accelerates the release of ammonia from reactive enamine/imine intermediates of the PLP-dependent threonine dehydratase (IlvA) in the low water environment of the cell. It catalyzes the deamination of enamine/imine intermediates to yield 2-ketobutyrate and ammonia. It is required for the detoxification of reactive intermediates of IlvA due to their highly nucleophilic abilities. Involved in the isoleucine biosynthesis.
  Evidence for the pathway: by similarity

Sub-pathway: L-isoleucine from 2-oxobutanoate
Step 1 of 4: Acetolactate synthase isozyme 2 small subunit, gene ilvM (c4691), UniProt P0ADG2, EC 2.2.1.6
  2 pyruvate + H(+) = (2S)-2-acetolactate + CO2 [RHEA:25249]
  Cofactors: Mg(2+), thiamine diphosphate
Step 1 of 4: Acetolactate synthase isozyme 1 small subunit, gene ilvN (c4595), UniProt P0ADF9, EC 2.2.1.6
  2 pyruvate + H(+) = (2S)-2-acetolactate + CO2 [RHEA:25249]
Step 2 of 4: Ketol-acid reductoisomerase (NADP(+)), gene ilvC (c4696), UniProt Q8FBR2, EC 1.1.1.86
  (2R)-2,3-dihydroxy-3-methylbutanoate + NADP(+) = (2S)-2-acetolactate + NADPH + H(+) [RHEA:22068]
  (2R,3R)-2,3-dihydroxy-3-methylpentanoate + NADP(+) = (S)-2-ethyl-2-hydroxy-3-oxobutanoate + NADPH + H(+) [RHEA:13493]
  Cofactors: Mg(2+)
  Evidence for the pathway: by sequence model
Step 3 of 4: Dihydroxy-acid dehydratase, gene ilvD (c4693), UniProt Q8FBR5, EC 4.2.1.9
  (2R)-2,3-dihydroxy-3-methylbutanoate => 3-methyl-2-oxobutanoate + H2O [RHEA:24809]
  (2R,3R)-2,3-dihydroxy-3-methylpentanoate => (S)-3-methyl-2-oxopentanoate + H2O [RHEA:27694]
  Cofactors: [2Fe-2S] cluster, Mg(2+)
  Function: Functions in the biosynthesis of branched-chain amino acids. Catalyzes the dehydration of (2R,3R)-2,3-dihydroxy-3-methylpentanoate (2,3-dihydroxy-3-methylvalerate) into 2-oxo-3-methylpentanoate (2-oxo-3-methylvalerate) and of (2R)-2,3-dihydroxy-3-methylbutanoate (2,3-dihydroxyisovalerate) into 2-oxo-3-methylbutanoate (2-oxoisovalerate), the penultimate precursor to L-isoleucine and L-valine, respectively.
  Evidence for the pathway: by sequence model
Step 4 of 4: Branched-chain-amino-acid aminotransferase, gene ilvE (c4692), UniProt P0AB81, EC 2.6.1.42
  L-leucine + 2-oxoglutarate = 4-methyl-2-oxopentanoate + L-glutamate [RHEA:18321]
  L-isoleucine + 2-oxoglutarate = (S)-3-methyl-2-oxopentanoate + L-glutamate [RHEA:24801]
  L-valine + 2-oxoglutarate = 3-methyl-2-oxobutanoate + L-glutamate [RHEA:24813]
  Cofactors: pyridoxal 5'-phosphate
